EC 6.2.1.30, phenylacetate---CoA ligase (SABIO-RK enzyme)
Other names: phenylacetate:CoA ligase (AMP-forming); phenacyl coenzyme A synthetase; phenylacetyl-CoA ligase; PA-CoA ligase; phenylacetyl-CoA ligase (AMP-forming)
Class: Ligases > Forming carbon-sulfur bonds > Acid--thiol ligases

Reactions measured:
- ATP + Coenzyme A + Phenylacetic acid <-> Diphosphate + AMP + Phenylacetyl-CoA
- ATP + Coenzyme A + 4-Hydroxyphenylacetate <-> Diphosphate + AMP + 4-Hydroxyphenylacetyl-CoA